GINsim logical model, repository albertoHdzE/CausalBool: RA_APL_model_19Nov2024

Predictive modelling of Acute Promyelocytic Leukaemia resistance to Retinoic Acid therapy.

Authors: José A. Sánchez-Villanueva (1), Lia N’Guyen (2), Mathilde Poplineau (2), Estelle Duprez (2), Élisabeth Remy (1) & Denis Thieffry (3,4)

1) Aix Marseille Univ, CNRS, I2M, Marseille, France.
2) Integrative molecular biology in hematopoiesis and leukemia, Equipe Labellisée Ligue Contre le Cancer, CRCM, Inserm UMR1068, CNRS UMR7258, Institut Paoli-Calmettes, Aix Marseille Univ, Marseille, France.
3) Department of Biology, École Normale Supérieure, Paris, France.
4) Institut Curie - INSERM U900 - Mines Paris, PSL Research University, Paris, France.

This model was designed to study the main features of resistance to Retinoic Acid (RA) treatment applied to Acute Promyelocytic Leukemia (APL) cells [1, 2, 3].
Briefly, acute Promyelocytic Leukaemia (APL) results from an aberrant chromosomal translocation involving the Retinoic Acid Receptor Alpha (RARA) gene, most frequently with the Promyelocytic Leukaemia (PML) or Promyelocytic Leukaemia Zinc Finger (PLZF) gene. These oncoproteins block the normal haematopoietic differentiation program and promote aberrant proliferative promyelocytes.

A differentiation therapy based on high doses of Retinoic Acid (RA) is successful in most of the PML::RARA patients, while PLZF::RARA patients frequently display treatment resistance and relapse.

Previously published computational models [4, 5, 6, 7] focused on haematopoietic specification processes  were used for the model construction. The resulting model integrates signalling, transcriptional and epigenetic regulatory mechanisms, thereby capturing the key  activities of the two fusion proteins, as well as of their wild type counterpart, which underly cell responses to physiological and pharmacological RA treatments.

More specifically, an analysis of single cell omics data (RNAseq and ATACseq data) for RA-treated versus control cells from an APL mouse model expressing the PLZF::RARA translocation revealed a potential role for EZH2 non canonical epigenetic activity sustaining RA-resistance [8], which could be assessed using this model.

The stable states of the model recapitulate the main phenotypes of the APL subtypes and their different responses to RA.


Species
- Retinoic Acid: symbol RA; levels 0-2; fixed. RA node represents the Retinoic Acid molecule [1]. It has hormonal effects inducing differentiation on hematopoietic cells, which is mediated mostly by the transcriptional activation of receptors complexes (RAR/RXR) bound to the Retinoic Acid Receptor Elements (RARE) in specific genes [2]. The All Trans Retinoic Acid is used as a therapeutic agent, usually in combination with chemotherapy or arsenic trioxide (ATO) to treat Acute Promyelocytic Leukaemia [3]. It is the only multilevel node in the network.  Considered as an input, its initial level is maintained during each simulation, correspond
- PML::RARA fusion gene: symbol PML_RARAg; levels 0-1; fixed. PML_RARAg node represents the fusion gene that results from the aberrant translocation t(15;17) involving the promyelocytic leukemia (PML) gene and the retinoic acid receptor alpha (RARA) gene [1]. It interferes with the normal RARA signalling and blocks myeloid differentiation leading to the accumulation of promyelocytes [2]. This fusion is associated with a form of Acute Promyelocytic Leukaemia which is primarily sensitive and responsive to the Retinoic Acid treatment in combination with chemotherapy or arsenic trioxide [3]. It is an input node denoting the presence of the fusion gene.
- PLZF::RARA fusion gene: symbol PLZF_RARAg; levels 0-1; fixed. PLZF_RARAg node represents the fusion gene that results from the aberrant translocation t(11;17) involving the promyelocytic leukemia zinc finger (PLZF) gene and the retinoic acid receptor alpha (RARA) gene [1]. It interferes with the normal RARA signalling and blocks myeloid differentiation leading to the accumulation of promyelocytes. This fusion is associated with a form of Acute Promyelocytic Leukaemia which is primarily resistant to the Retinoic Acid treatment [2, 3]. It is an input node denoting the presence of the fusion gene.
- Retinoic Acid Receptor: symbol RARA; levels 0-1. RARA node represents the Retinoic Acid Receptor protein subunit [1]. It forms heterodimers with RXR subunits and bind to the RARE of specific genes. In the absence of RA the complex recruits co-repressors such as SMRT, NCOR1 and PRC2 to silence targets genes. Upon RA binding, co-activators such as NCOA1 and RAC3 are recruited, and the transcription of the target genes is enabled [2]. Its basal value is set to 1 per default.
- PML nuclear body scaffold: symbol PML; levels 0-1. PML node represents the PML nuclear body scaffold [1]. It is located in nuclear bodies and functions as a transcription factor and tumor suppressor. It is involved in cell cycle regulation [2, 3]. It is the translocation partner involved in the PML::RARA APL variant, which is sensitive to RA therapy [4]. Its basal value is set to 1 per default.
- PML::RARA fusion protein: symbol PML_RARA; levels 0-1. PML_RARA node represents the fusion protein that results from the aberrant translocation t(15;17) involving the promyelocytic leukemia (PML) gene and the retinoic acid receptor alpha (RARA) gene [1]. It interferes with the normal RARA signalling and blocks myeloid differentiation leading to the accumulation of promyelocytes [2]. This fusion is associated with a form of Acute Promyelocytic Leukaemia which is primarily sensitive and responsive to the Retinoic Acid treatment in combination with chemotherapy or arsenic trioxide [3].
- Zinc finger and BTB domain containing 16: symbol PLZF; levels 0-1. PLZF node represents the protein Zinc finger and BTB domain containing 16, also named PLZF, involved in cell cycle regulation  [1]. It is the translocation partner involved in the PLZF::RARA APL variant, which is resistant to pharmacological doses of RA [2]. It represses MYC expression [3], and is inhibited by Cyclin Dependent Kinase 2 (CDK2) [4].
- PLZF::RARA fusion protein: symbol PLZF_RARA; levels 0-1. PLZF_RARA node represents the fusion protein that results from the aberrant translocation t(11;17) involving the promyelocytic leukemia zinc finger (PLZF) gene and the retinoic acid receptor alpha (RARA) gene [1]. It interferes with the normal RARA signalling and blocks myeloid differentiation leading to the accumulation of promyelocytes. This fusion is associated with a form of Acute Promyelocytic Leukaemia which is primarily resistant to the Retinoic Acid treatment [2, 3].
- Ubiquitin specific peptidase 37: symbol USP37; levels 0-1. USP37 node represents the ubiquitin specific peptidase 37 protein [1]. It is a mediator of G1/S transition by protein deubiquitination, and has been associated with oncogenic mechanisms [2, 3]. Its enzymatic activity regulates PLZF::RARA fusion stability [4].
- Co Activation Complex: symbol CoAct_COMP; levels 0-1. CoAct_COMP node represents the dynamical assembly of epigenetic enzymes and scaffolding proteins which act on promoter and/or enhancer region thereby activating the transcription of target genes. Its components include PHF8 [1] and NCOA1 [2].
- Enhancer of zeste 2 polycomb repressive complex 2 subunit: symbol EZH2; levels 0-1. EZH2 node represents the enhancer of zeste 2 polycomb repressive complex 2 subunit [1], which is the catalitic subunit of the PRC2 complex, and induces the repressive histone mark H3K27me3 on target genes [2]. It is induced by E2F transcription factors [3]. Evidences point towards a non canonical role of EZH2 in the interaction and stabilization of MYC in cancer [4]. In a PLZF::RARA APL mouse model, the non canonical activity of EZH2 sustains the RA-resistant phenotype [5].
- Polycomb repressive complex 2: symbol PRC2; levels 0-1. PRC2 node represents the Polycomb repressive complex 2 [1]. It is an assembly of different protein subunits, including EED and SUZ1.
- Co-repressive complex: symbol CoRep_COMP; levels 0-1. CoRep_COMP node represents the dynamical assembly of epigenetic enzymes and scaffolding proteins, which act on promoter and/or enhancer regions, thereby repressing the transcription of target genes. Its components include KDM1A [1], NCOR1 [2, 3, 4], PRC1 [5, 6], and SUV39H1 [7].
- Cyclin-dependent kinase inhibitor 1A: symbol CDKN1A; levels 0-1. CDKN1A node represents the cyclin-dependent kinase inhibitor 1A, also named p21 [1]. It inhibits the activity of Cyclin/CDK2 and Cyclin/CDK4 complexes [2]. It is repressed by the fusion proteins PML::RARA [3] and PLZF::RARA [4] in APL, and its expression is transactivated in response to RA treatment [5, 6].
- Cyclin dependent kinase inhibitor 1B: symbol CDKN1B; levels 0-1. CDKN1B node represents the cyclin dependent kinase inhibitor 1B, also named p27 [1]. It inhibits CDK2/Cyclin E2 and CDK2/Cyclin A2 complexes, preventing them from phosphorylating their targets [2]. CDKN1B is phosphorylated by CDK2, and SKP2 promotes the degradation of phosphorylated CDKN1B [3].
- Cyclin-dependent kinase inhibitor 2D: symbol CDKN2D; levels 0-1. CDKN2D node represents the cyclin-dependent kinase inhibitor 2D, also named p19 [1]. It prevents the activation of the CDK4 and CDK6 kinases. It is repressed by both PLML::RARA and PLZF::RARA in leukaemia cells [2, 3, 4].
- Retinoblastoma-associated transcriptional corepressor 1: symbol RB1; levels 0-1. RB1 node represents the Retinoblastoma-associated transcriptional corepressor 1 [1]. It is a negative regulator of the cell cycle progression [3]. Its activity is regulated by phosphorylation from many Cyclin/CDK complexes [3]. The active, hypophosphorylated form of the protein binds transcription factor E2F1 and represses its targets [4].
- Tumor protein p53: symbol TP53; levels 0-1. TP53  node represents the tumor protein p53 (TP53) [1]. It is repressed by the fusion proteins PML::RARA [3] and PLZF::RARA [2] in APL, and its expression is transactivated in response to RA treatment.
- S-phase kinase associated protein: symbol SKP2; levels 0-1. SKP2 node represents the S-phase kinase associated protein 2 [1]. It is an important mediator of S-phase entry. It is commonly associated with therapy-resistance phenotypes in leukaemic cells [2, 3, 4, 5].
- MDM2 proto-oncogene: symbol MDM2; levels 0-1. MDM2 node represents the MDM2 proto-oncogene [1]. It promotes tumor formation by targeting TP53 for proteasomal degradation. It is sequestered and inhibited by PML, which favors TP53 stabilization [2].
- Cyclin-dependent kinase Activating Kinase: symbol CAK; levels 0-1. CAK node represents the complex named cyclin-dependent kinase (CDK)-activating kinase (CAK), which is a trimeric enzyme complex composed of CDK7, cyclin H and MAT1 [1]. It is involved in the exit of G1 phase and cell cycle progression, by phosphorylating key components of the network, such as CDK4, CDK6, CDK2 and RB1. The RA-induced G1 arrest is associated with a decreased activity of the complex [2, 3, 4].
- Cyclin A2: symbol CCNA2; levels 0-1. CCNA2 node represents the Cyclin A2 protein, encoded by the CCNA2 gene [1]. It is an important mediator of S-phase entry [2]. It is repressed by PLZF and activated by PLZF::RARA in leukaemia cells [3].
- Cyclin D1: symbol CCND1; levels 0-1. CCND1 node represents the Cyclin D1 protein encoded by the CCND1 gene [1]. It is an important mediator of G1/S transition in complex with CDK4 or CDK6 [2].
- Cyclin E2: symbol CCNE2; levels 0-1. CCNE2 node represents the Cyclin E2 protein, encoded by the CCNE2 gene [1]. It is an important mediator of G1/S transition in complex with CDK2 [2].
- Cyclin-dependent kinase 4 and 6: symbol CDK4_6; levels 0-1. CDK4_6 node represents both the cyclin-dependent kinase 4 and 6 [1, 2]. These proteins participate in the cell cycle regulation, by mean of their serine/threonine kinase activity [3, 4].
- Cyclin-dependent kinase 2: symbol CDK2; levels 0-1. CDK2 node represents the cyclin-dependent kinase 2 [3]. It participates in the cell cycle regulation, by mean of its serine/threonine kinase activity [1, 2].
- E2F1: levels 0-1. E2F1 node represents the E2F transcription factor 1 [1]. It is an important mediator of the cell cycle progression [2]. Its activity is inhibited by PML and RB1 [3, 4]. An E2F transcriptional network was found to be underlying RA resistance in APL mouse model [5].
- MYC proto-oncogene: symbol MYC; levels 0-1. MYC node represents the TF encoded by the MYC proto-oncogene [1]. It is an important mediator of cell cycle progression and cellular transformation [2]. It is repressed by PLZF [3], and transactivated by the PLZF::RARA fusion [4]. It is repressed by C/EBPalpha during granulopoiesis [5, 6]. Evidences point towards a non canonical role of EZH2 in the interaction and stabilization of MYC in cancer [7].
- Dual specificity phosphatase 6: symbol DUSP6; levels 0-1. DUSP6 node represents the dual specificity phosphatase 6 [1]. It negatively regulates MAP-kinases, which are associated with cellular proliferation and differentiation. It is activated by PLZF and repressed by PLZF::RARA in leukaemia cells [2, 3].
- Oct1 transcription factor: symbol POU2F1; levels 0-1. POU2F1 node represents the POU class 2 homeobox 1 transcription factor, also named OCT1 [1]. It is required for the SPI1 transactivation [2]. It has a basal value equal to 1.
- GATA binding protein 2: symbol GATA2; levels 0-1. GATA2 node represents the GATA binding protein 2 [1], which is an important mediator involved in the development and proliferation of hematopoietic cells. The formation of a complex with PML protein potentiates its transactivation capacity [2].
- RUNX Family Transcription Factor 1: symbol RUNX1; levels 0-1. RUNX1 node represents the RUNX Family Transcription Factor 1 [1]. It is involved in the development of normal hematopoiesis. It is repressed by the PLZF::RARA translocation protein [2].
- SPI1: levels 0-1. SPI1 node represents the protein encoded by the Spi-1 proto-oncogene, also named PU1 [1], which is an important mediator of myeloid differentiation. SPI1 activity is repressed by PML::RARA and PLZF::RARA fusion proteins in APL [2, 3, 4].
- C/EBPalpha and C/EBPbeta: symbol CEBPAB; levels 0-1. CEBPAB node represents both the C/EBPalpha and C/EBPbeta proteins [1, 2], which are important mediators of myeloid differentiation. C/EBPalpha activity is repressed by PML::RARA and PLZF::RARA fusion proteins in APL [3, 4, 5, 6].
- C/EBPepsilon: symbol CEBPE; levels 0-1. CEBPE node represents the C/EBPepsilon protein [1], which is an important mediator of myeloid differentiation. C/EBPepsilon is target of repression by PML::RARA and PLZF::RARA fusion proteins in APL [2, 3].
- Retinoic acid receptor beta: symbol RARB; levels 0-1. RARB node represents the retinoic acid receptor beta [1]. It binds retinoic acid which mediates terminal myeloid differentiation.

Logical rules
- PML nuclear body scaffold: level 1 if not CDK2; otherwise 0
   inputs: Cyclin-dependent kinase 2 (inhibits)
- PML::RARA fusion protein: level 1 if PML_RARAg and CAK; otherwise 0
   inputs: Cyclin-dependent kinase Activating Kinase (activates), PML::RARA fusion gene (activates)
- Zinc finger and BTB domain containing 16: level 1 if GATA2 and not CDK2; otherwise 0
   inputs: Cyclin-dependent kinase 2 (inhibits), GATA binding protein 2 (activates)
- PLZF::RARA fusion protein: level 1 if PLZF_RARAg and USP37 and CAK; otherwise 0
   inputs: Ubiquitin specific peptidase 37 (activates), Cyclin-dependent kinase Activating Kinase (activates), PLZF::RARA fusion gene (activates)
- Ubiquitin specific peptidase 37: level 1 if E2F1 and not RB1; otherwise 0
   inputs: E2F1 (activates), Retinoblastoma-associated transcriptional corepressor 1 (inhibits)
- Enhancer of zeste 2 polycomb repressive complex 2 subunit: level 1 if MYC or GATA2 or (E2F1 and not RB1); otherwise 0
   inputs: E2F1 (activates), MYC proto-oncogene (activates), GATA binding protein 2 (activates), Retinoblastoma-associated transcriptional corepressor 1 (inhibits)
- Polycomb repressive complex 2: level 1 if EZH2 and CDK2; otherwise 0
   inputs: Cyclin-dependent kinase 2 (activates), Enhancer of zeste 2 polycomb repressive complex 2 subunit (activates)
- Cyclin-dependent kinase inhibitor 1A: level 1 if ((RARA and CoAct_COMP and not PRC2 and not CoRep_COMP) or CEBPAB or TP53) and not MYC and not (PML_RARA or PLZF_RARA); level 1 if RA and RARA and CoAct_COMP and not (PML_RARA or PLZF_RARA); level 1 if RA:2 and RARA and CoAct_COMP and not PLZF_RARA; otherwise 0
   inputs: C/EBPalpha and C/EBPbeta (activates), PLZF::RARA fusion protein (inhibits), Co-repressive complex (inhibits), MYC proto-oncogene (inhibits), Retinoic Acid Receptor (activates), PML::RARA fusion protein (inhibits), Polycomb repressive complex 2 (inhibits), Co Activation Complex (activates), Retinoic Acid (regulates), Tumor protein p53 (activates)
- Cyclin dependent kinase inhibitor 1B: level 1 if not MYC and not SKP2 and not ((CCNE2 or CCNA2) and CDK2); otherwise 0
   inputs: Cyclin-dependent kinase 2 (inhibits), MYC proto-oncogene (inhibits), S-phase kinase associated protein (inhibits), Cyclin E2 (inhibits), Cyclin A2 (inhibits)
- Cyclin-dependent kinase inhibitor 2D: level 1 if RA and RARA and CoAct_COMP and not (PML_RARA or PLZF_RARA); level 1 if RARA and CoAct_COMP and not (CoRep_COMP or PRC2) and not (PML_RARA or PLZF_RARA); otherwise 0
   inputs: PLZF::RARA fusion protein (inhibits), Co-repressive complex (inhibits), Retinoic Acid Receptor (activates), PML::RARA fusion protein (inhibits), Polycomb repressive complex 2 (inhibits), Co Activation Complex (activates), Retinoic Acid (activates)
- Retinoblastoma-associated transcriptional corepressor 1: level 1 if PML and not PML_RARA and CDKN1B and (not CAK or not (CCND1 and CDK4_6) or not ((CCNA2 or CCNE2) and CDK2)); otherwise 0
   inputs: Cyclin-dependent kinase 2 (inhibits), Cyclin-dependent kinase 4 and 6 (inhibits), Cyclin-dependent kinase Activating Kinase (inhibits), PML nuclear body scaffold (activates), PML::RARA fusion protein (inhibits), Cyclin dependent kinase inhibitor 1B (activates), Cyclin E2 (inhibits), Cyclin D1 (inhibits), Cyclin A2 (inhibits)
- Tumor protein p53: level 1 if ((PML and not PML_RARA) or MYC) and not (MDM2 or PLZF_RARA); otherwise 0
   inputs: PLZF::RARA fusion protein (inhibits), MYC proto-oncogene (activates), PML nuclear body scaffold (activates), PML::RARA fusion protein (inhibits), MDM2 proto-oncogene (inhibits)
- S-phase kinase associated protein: level 1 if MYC and (PML_RARA or PLZF_RARA or not GATA2); otherwise 0
   inputs: PLZF::RARA fusion protein (activates), MYC proto-oncogene (activates), GATA binding protein 2 (inhibits), PML::RARA fusion protein (activates)
- MDM2 proto-oncogene: level 1 if not PML or PML_RARA; otherwise 0
   inputs: PML nuclear body scaffold (inhibits), PML::RARA fusion protein (activates)
- Cyclin-dependent kinase Activating Kinase: level 1 if MYC; otherwise 0
   inputs: MYC proto-oncogene (activates)
- Cyclin A2: level 1 if (MYC or (E2F1 and not RB1)) and (PLZF_RARA or not PLZF); otherwise 0
   inputs: PLZF::RARA fusion protein (activates), E2F1 (activates), Zinc finger and BTB domain containing 16 (inhibits), MYC proto-oncogene (activates), Retinoblastoma-associated transcriptional corepressor 1 (inhibits)
- Cyclin D1: level 1 if MYC or (E2F1 and not RB1); otherwise 0
   inputs: E2F1 (activates), MYC proto-oncogene (activates), Retinoblastoma-associated transcriptional corepressor 1 (inhibits)
- Cyclin E2: level 1 if MYC or (E2F1 and not RB1); otherwise 0
   inputs: E2F1 (activates), MYC proto-oncogene (activates), Retinoblastoma-associated transcriptional corepressor 1 (inhibits)
- Cyclin-dependent kinase 4 and 6: level 1 if MYC and (CCND1 or CAK) and not (CDKN2D or CDKN1A); otherwise 0
   inputs: Cyclin-dependent kinase inhibitor 2D (inhibits), MYC proto-oncogene (activates), Cyclin-dependent kinase Activating Kinase (activates), Cyclin-dependent kinase inhibitor 1A (inhibits), Cyclin D1 (activates)
- Cyclin-dependent kinase 2: level 1 if (CCNE2 or CCNA2) and CAK and not (CDKN1A or CDKN1B); otherwise 0
   inputs: Cyclin-dependent kinase Activating Kinase (activates), Cyclin-dependent kinase inhibitor 1A (inhibits), Cyclin dependent kinase inhibitor 1B (inhibits), Cyclin E2 (activates), Cyclin A2 (activates)
- E2F1: level 1 if MYC and (PML_RARA or not (PML and RB1)) and not CDKN1A; otherwise 0
   inputs: MYC proto-oncogene (activates), PML nuclear body scaffold (inhibits), PML::RARA fusion protein (activates), Retinoblastoma-associated transcriptional corepressor 1 (inhibits), Cyclin-dependent kinase inhibitor 1A (inhibits)
- MYC proto-oncogene: level 1 if E2F1 and not RB1 and EZH2 and (PML_RARA or PLZF_RARA or not PML) and (PLZF_RARA or not PLZF) and not CEBPAB; otherwise 0
   inputs: C/EBPalpha and C/EBPbeta (inhibits), PLZF::RARA fusion protein (activates), E2F1 (activates), Zinc finger and BTB domain containing 16 (inhibits), PML nuclear body scaffold (inhibits), PML::RARA fusion protein (activates), Retinoblastoma-associated transcriptional corepressor 1 (inhibits), Enhancer of zeste 2 polycomb repressive complex 2 subunit (activates)
- Dual specificity phosphatase 6: level 1 if not PLZF_RARA and PLZF; otherwise 0
   inputs: PLZF::RARA fusion protein (inhibits), Zinc finger and BTB domain containing 16 (activates)
- GATA binding protein 2: level 1 if PML and not SPI1; otherwise 0
   inputs: SPI1 (inhibits), PML nuclear body scaffold (activates)
- RUNX Family Transcription Factor 1: level 1 if not PLZF_RARA; otherwise 0
   inputs: PLZF::RARA fusion protein (inhibits)
- SPI1: level 1 if (SPI1 or CEBPAB) and POU2F1 and PLZF and not GATA2 and not (PML_RARA or PLZF_RARA); level 1 if RA and RARA and not (PML_RARA or PLZF_RARA); otherwise 0
   inputs: C/EBPalpha and C/EBPbeta (activates), PLZF::RARA fusion protein (inhibits), Zinc finger and BTB domain containing 16 (activates), GATA binding protein 2 (inhibits), SPI1 (activates), Retinoic Acid Receptor (activates), PML::RARA fusion protein (inhibits), Retinoic Acid (activates), Oct1 transcription factor (activates)
- C/EBPalpha and C/EBPbeta: level 1 if RA and RARA and CoAct_COMP and not (PML_RARA or PLZF_RARA); level 1 if (SPI1 or (RARA and CoAct_COMP and not CoRep_COMP and not PRC2)) and not PLZF and not (PLZF_RARA or PML_RARA); otherwise 0
   inputs: PLZF::RARA fusion protein (inhibits), Co-repressive complex (inhibits), Zinc finger and BTB domain containing 16 (inhibits), SPI1 (activates), Retinoic Acid Receptor (activates), PML::RARA fusion protein (inhibits), Polycomb repressive complex 2 (inhibits), Co Activation Complex (activates), Retinoic Acid (activates)
- C/EBPepsilon: level 1 if SPI1 and PML and not (PML_RARA or PLZF_RARA or CoRep_COMP); level 1 if RA and SPI1 and PML and RARA and CoAct_COMP and not (PML_RARA or PLZF_RARA); level 1 if RA:2 and SPI1 and PML and RARA and CoAct_COMP and not PLZF_RARA; otherwise 0
   inputs: PLZF::RARA fusion protein (inhibits), Co-repressive complex (inhibits), SPI1 (activates), Retinoic Acid Receptor (activates), PML nuclear body scaffold (activates), PML::RARA fusion protein (inhibits), Co Activation Complex (activates), Retinoic Acid (regulates)
- Retinoic acid receptor beta: level 1 if RA and RARA and CoAct_COMP and not (PML_RARA or PLZF_RARA); level 1 if RARA and CoAct_COMP and not (CoRep_COMP or PRC2) and not (PML_RARA or PLZF_RARA); otherwise 0
   inputs: PLZF::RARA fusion protein (inhibits), Co-repressive complex (inhibits), Retinoic Acid Receptor (activates), PML::RARA fusion protein (inhibits), Polycomb repressive complex 2 (inhibits), Co Activation Complex (activates), Retinoic Acid (activates)